Organism: Escherichia coli K-12 MG1655
Source: ECMDB

Proteins
DNA helicase II (uvrD, b3813, P03018); Transcription-repair-coupling factor (mfd, b1114, P30958); UvrABC system protein A (uvrA, b4058, P0A698); UvrABC system protein B (uvrB, b0779, P0A8F8); UvrABC system protein C (uvrC, b1913, P0A8G0)

Metabolites
ADP; Adenosine triphosphate; Phosphate; Water

Pathway: Nucleotide excision repair (eco03420)